Curated chemical-gene interactions, Comparative Toxicogenomics Database
Organism: Mus musculus

Effects on cell and tissue processes:
- the compound inhibits the reaction [[Lipopolysaccharides affects nitric oxide transport] which results in increased export of Nitric Oxide], in RAW 264.7 Cells (PMID 28629242)

Compound: VX-745 (MeSH C464966)
